HMOX1 pathway
COVID-19 Disease Map. Organism: Homo sapiens.

Author(s): Julia Somers, Oregon Health & Science University (OHSU), Portland, Oregon Emek Demir, Oregon Health & Science University (OHSU), Portland, Oregon

Steps:
1. Heme [cell] + H2O [cell] + ATP [cell] => Heme [extracellular region] + Pi [cell] + ADP [cell] (transport; catalysed by 2xABCG2 {N:4} [cell])
2. Heme [cell] => Heme [extracellular region] (transport; catalysed by FLVCR1 [cell])
3. NLRP3 [cell] => NLRP3 {active} [cell] (requires NLRP3:TXNIP [cell], E (SARS) [cell] or PAMPs [cell] or DAMPs [cell] or ORF3a (SARS) [cell] or Reactive Oxygen Species [cell] or NLRP3 Elicitor Small Molecules [cell] or NLRP3 elicitor proteins [cell]; PMID 29789363, 28741645, 26331680, 25770182, 28356568, 25847972)
4. NLRP3 {active} [cell] + PYCARD [cell] => NLRP3 oligomer:ASC (PYCARD:NLRP3 {active}) [cell] (association)
5. NLRP3 oligomer:ASC (PYCARD:NLRP3 {active}) [cell] + CASP1 {Uncleaved} [cell] => NLRP3 oligomer:ASC:CASP1 (PYCARD:CASP1 {Uncleaved}:NLRP3 {active}) [cell] (association)
6. NLRP3 oligomer:ASC:CASP1 (PYCARD:CASP1 {Uncleaved}:NLRP3 {active}) [cell] => CASP1 {p20} [cell] + CASP1 {AA 298-316} [cell] + CASP1 {AA 1-119} [cell] + CASP1 {p10} [cell] + NLRP3 oligomer:ASC (PYCARD:NLRP3 {active}) [cell] (catalysed by CTSG [cell])
7. CASP1 {p20} [cell] + CASP1 {p10} [cell] => CASP1 {p20}:CASP1 {p10} [cell] (association)
8. CASP1 {p20}:CASP1 {p10} [cell] => 2xCASP1 tetramer (CASP1 {p20}:CASP1 {p10}) [cell]
9. pro-IL18 [cell] => IL18 [cell] + pro-IL18 {AA 1-36} [cell] (catalysed by 2xCASP1 tetramer (CASP1 {p20}:CASP1 {p10}) [cell])
10. IL18 [cell] => IL18 [extracellular region] (several steps)
11. CUL3:RBX1 [cell] => Neddylated CUL3:RBX1 (CUL3 {neddylated}:RBX1) [cell] (PMID 20486766, 31692987)
12. Neddylated CUL3:RBX1 (CUL3 {neddylated}:RBX1) [cell] + NRF2:KEAP1 (GABPA:KEAP1) [cell] => ubiquitin ligase complex (RBX1:GABPA:KEAP1:CUL3 {neddylated}) [cell] (association; inhibited by CAND1 [cell]; PMID 20486766, 31692987, 16449638, 15572695)
13. E2 {ubiquitinated} [cell] + ubiquitin ligase complex (RBX1:GABPA:KEAP1:CUL3 {neddylated}) [cell] => ubiquitin ligase complex (RBX1:KEAP1:CUL3 {neddylated}:GABPA:E2 {ubiquitinated}) [cell] (association; PMID 20486766, 31692987, 15572695)
14. ubiquitin ligase complex (RBX1:KEAP1:CUL3 {neddylated}:GABPA:E2 {ubiquitinated}) [cell] => ubiquitin ligase complex (RBX1:CUL3 {neddylated}:GABPA {ubiquitinated at rs1}:KEAP1:E2) [cell] (PMID 20486766, 31692987, 15572695)
15. ubiquitin ligase complex (RBX1:CUL3 {neddylated}:GABPA {ubiquitinated at rs1}:KEAP1:E2) [cell] => ubiquitin ligase complex (RBX1:KEAP1:CUL3 {neddylated}:E2) [cell] + GABPA {ubiquitinated at rs1} [cell]
16. GABPA {ubiquitinated at rs1} [cell] => (degraded) (catalysed by ubiquitin ligase complex (RBX1:KEAP1:CUL3 {neddylated}:E2) [cell]; PMID 20486766, 31692987, 15572695)
17. (synthesis) => Reactive Oxygen Species [cell] (inhibited by CO [cell]; PMID 28356568, 25770182)
18. Poly-unsaturated fatty acid [cell] => Lipid Peroxide [cell] (catalysed by Reactive Oxygen Species [cell]; PMID 26794443, 30692038)
19. TXN [cell] => 2xTXN {oxidized} [cell] (requires Reactive Oxygen Species [cell])
20. TXN:TXNIP [cell] => TXNIP [cell] + 2xTXN {oxidized} [cell] (requires Reactive Oxygen Species [cell]; https://identifiers.org/reactome:R-HSA-1250264.2)
21. Lipid Peroxide [cell] => Lipid alcohol [cell] (catalysed by GPX4 [cell]; PMID 26794443, 30692038)
22. Lipid Peroxide [cell] triggers Ferroptosis [cell] (PMID 26794443, 30692038)
23. NLRP3 [cell] + TXNIP [cell] => NLRP3:TXNIP [cell] (association; https://identifiers.org/reactome:R-HSA-1250272.3)
24. TXN [cell] + TXNIP [cell] => TXN:TXNIP [cell] (https://identifiers.org/reactome:R-HSA-1250264.2)
25. pyrin trimer (2xMEFV {N:3}) [cell] + 2xPSTPIP1 {N:3} [cell] => PSTPIP1 trimer:pyrin trimer (2xMEFV {N:3}:2xPSTPIP1 {N:3}) [cell] (association)
26. SUCC-CoA [mitochondrial matrix] + Gly [mitochondrial matrix] => dALA [mitochondrial matrix] + CoA-SH [mitochondrial matrix] (catalysed by ALAS1:ALAS2 [mitochondrial matrix]; inhibited by Heme [mitochondrial matrix], Panhematin [mitochondrial matrix]; PMID 25446301)
27. dALA [mitochondrial matrix] => dALA [cell] (uncertain step)
28. dALA [cell] => PBG [cell] (catalysed by ALAD:Zn2+ [cell])
29. PBG [cell] => HMBL [cell] + NH4+ [cell] (catalysed by HMBS:DIPY (dipyridamole:HMBS) [cell])
30. HMBL [cell] => URO3 [cell] (catalysed by UROS [cell])
31. URO3 [cell] => COPRO3 [cell] (catalysed by UROD [cell])
32. COPRO3 [cell] => COPRO3 [mitochondrion] (uncertain step)
33. COPRO3 [mitochondrion] => PPGEN9 [mitochondrion] (catalysed by CPOX [mitochondrion])
34. PPGEN9 [mitochondrion] => PRIN9 [mitochondrion] (catalysed by PPO:FAD (FAD:PPOX) [mitochondrial matrix])
35. PRIN9 [mitochondrion] => PRIN9 [mitochondrial matrix] (uncertain step)
36. PRIN9 [mitochondrial matrix] + Fe2+ [mitochondrial matrix] => Heme [mitochondrial matrix] + H+ [mitochondrial matrix] (catalysed by FECH [mitochondrial matrix]; inhibited by Pb2+ [mitochondrial matrix])
37. Heme [mitochondrial matrix] => Heme [cell] (transport; catalysed by FLVCR2 [mitochondrial matrix])
38. Heme [cell] + O2 [cell] + NADPH [cell] => Biliverdin [cell] + H2O [cell] + Fe2+ [cell] + NADP+ [cell] + CO [cell] (catalysed by HMOX1 {active} [cell])
39. Fe2+ [cell] => Fe(3+)O(OH) [cell] (catalysed by ferritin (FTL:FTH1) [cell]; https://identifiers.org/reactome:R-HSA-1562626.1)
40. Fe2+ [cell] => Fe2+ [extracellular region] (catalysed by CP:Cu2+:SLC40A1 [cell])
41. (synthesis) => Reactive Oxygen Species [cell] (catalysed by Fe2+ [cell]; PMID 26794443, 30692038)
42. Fe2+ [cell] => Fe2+ [extracellular region] (catalysed by SLC40A1:HEPH:Cu2+ [cell])
43. Fe2+ [cell] => Fe2+ [cell]
44. Fe2+ [extracellular region] => Fe3+ [extracellular region] (catalysed by CP:Cu2+:SLC40A1 [cell])
45. Fe2+ [extracellular region] => Fe2+ [cell] (catalysed by SLC11A2 [cell])
46. Fe2+ [extracellular region] => Fe3+ [extracellular region] (catalysed by SLC40A1:HEPH:Cu2+ [cell])
47. Fe3+ [extracellular region] => Fe2+ [extracellular region] (catalysed by CYBRD1:Heme [cell])
48. Fe3+ [extracellular region] + TF [extracellular region] => holo transferrin (TF:Fe3+) [extracellular region] (association)
49. 2xTFRC [cell] + holo transferrin (TF:Fe3+) [extracellular region] => TFRC:holo transferrin (TF:Fe3+:2xTFRC) [cell] (association)
50. TFRC:holo transferrin (TF:Fe3+:2xTFRC) [cell] => TFRC:holo transferrin (TF:Fe3+:2xTFRC) [endosome]
51. TFRC:holo transferrin (TF:Fe3+:2xTFRC) [endosome] => Fe3+ [endosome] + TFRC:transferrin (TF:2xTFRC) [endosome] (dissociation)
52. TFRC:transferrin (TF:2xTFRC) [endosome] => TFRC:transferrin (TF:2xTFRC) [cell]
53. TFRC:transferrin (TF:2xTFRC) [cell] => 2xTFRC [cell] + TF [extracellular region] (dissociation)
54. Fe3+ [endosome] + e- [endosome] => Fe2+ [endosome] (catalysed by STEAP3 [endosome])
55. Fe2+ [endosome] => Fe2+ [cell] (transport; catalysed by MCOLN1 [endosome])
56. Biliverdin [cell] + NADPH [cell] => Bilirubin [cell] + NADP+ [cell] (catalysed by BLVRB [cell], BLVRA:Zn2+ [cell])
57. Bilirubin [cell] => Bilirubin [extracellular region] (transport; catalysed by ABCC1 {active} [cell])
58. Bilirubin [extracellular region] + ALB [extracellular region] => Bilirubin:ALB [extracellular region] (association)
59. GABPA [cell] + KEAP1 [cell] => NRF2:KEAP1 (GABPA:KEAP1) [cell] (association; inhibited by Dimethly fumarate [cell]; PMID 15282312, 20486766, 31692987, 15572695, 32132672)
60. PYCARD [cell] + pyrin trimer (2xMEFV {N:3}) [cell] => pyrin trimer:ASC (2xMEFV {N:3}:PYCARD) [cell] (association)
61. HSP90AB1 [cell] + SUGT1 [cell] => HSP90AB1:SUGT1 [cell] (association)
62. HSP90AB1:SUGT1 [cell] + NLRP3 [cell] => NLRP3:SUGT1:HSP90 (SUGT1:HSP90AA1:NLRP3 {active}) [cell] (association)
63. NLRP3:SUGT1:HSP90 (SUGT1:HSP90AA1:NLRP3 {active}) [cell] => NLRP3 [cell] + HSP90AB1:SUGT1 [cell]
64. GABPA [cell] => GABPA {phosphorylated at rs1} [cell] (catalysed by PKC [cell], CK2 [cell]; PMID 31692987, 12198130)
65. GABPA {phosphorylated at rs1} [cell] => GABPA {phosphorylated at rs1} [nucleus] (PMID 12198130)
66. GABPA {phosphorylated at rs1} [nucleus] + MAF [nucleus] => NRF2:MAF (MAF:GABPA {phosphorylated at rs1}) [nucleus] (association; PMID 31827672, 29717933)
67. SLC40A1 gene [nucleus] => SLC40A1 mRNA [nucleus] (transcription; catalysed by GABPA {phosphorylated at rs1} [nucleus]; PMID 30692038, 21303654)
68. FTH1 gene [nucleus] => FTH1 mRNA [nucleus] (transcription; catalysed by GABPA {phosphorylated at rs1} [nucleus]; PMID 30692038)
69. FTL gene [nucleus] => FTL mRNA [nucleus] (transcription; catalysed by GABPA {phosphorylated at rs1} [nucleus]; PMID 30692038)
70. FECH gene [nucleus] => FECH mRNA [nucleus] (transcription; catalysed by GABPA {phosphorylated at rs1} [nucleus]; PMID 30692038, 23766848)
71. BLVRA gene [nucleus] => BLVRA mRNA [nucleus] (transcription; catalysed by GABPA {phosphorylated at rs1} [nucleus]; PMID 30692038)
72. BLVRB gene [nucleus] => BLVRB mRNA [nucleus] (transcription; catalysed by GABPA {phosphorylated at rs1} [nucleus]; PMID 30692038)
73. HMOX1 gene [nucleus] => HMOX1 mRNA [nucleus] (transcription; catalysed by NRF2:MAF (MAF:GABPA {phosphorylated at rs1}) [nucleus]; inhibited by BACH1:MAF [nucleus]; PMID 10473555, 31827672, 30692038, 29717933)
74. HMOX1 mRNA [nucleus] => HMOX1 [cell] (translation)
75. HMOX1 [cell] => HMOX1 {active} [cell] (modulated by ORF3a [cell])
76. SLC40A1 mRNA [nucleus] => CP:Cu2+:SLC40A1 [cell] (translation)
77. FTH1 mRNA [nucleus] => ferritin (FTL:FTH1) [cell] (translation)
78. ferritin (FTL:FTH1) [cell] => (degraded) (catalysed by NCOA4 [cell]; PMID 30692038)
79. FTL mRNA [nucleus] => ferritin (FTL:FTH1) [cell] (translation)
80. FECH mRNA [nucleus] => FECH [mitochondrial matrix] (translation)
81. BLVRA mRNA [nucleus] => BLVRA:Zn2+ [cell] (translation)
82. BLVRB mRNA [nucleus] => BLVRB [cell] (translation)
83. NLRP3 gene [nucleus] => NLRP3 mRNA [nucleus] (transcription; catalysed by NFkB (NFKB1:NFKB2:RELA) [nucleus]; https://identifiers.org/reactome:R-HSA-9603905.2)
84. NLRP3 mRNA [nucleus] => NLRP3 [cell] (translation; https://identifiers.org/reactome:R-HSA-9603905.2)
85. BACH1 mRNA [nucleus] => BACH1 [nucleus] (translation; inhibited by miRNA-155 [nucleus]; PMID 28082120, 21982894)
86. MAF [nucleus] + BACH1 [nucleus] => BACH1:MAF [nucleus] (association; PMID 28082120)
87. pro-IL1B [cell] => IL1B [cell] + pro-IL1B {AA 1-116} [cell] (catalysed by CASP1 {p20})
88. IL1B [cell] => IL1B [extracellular region] (several steps)
89. ABCC1 [cell] => ABCC1 {active} [cell] (modulated by ORF9c [cell])

Genes: MAF, ALB, BACH1, RBX1, FTL, FTH1, CP, CYBRD1, ALAD, KEAP1, CUL3, GABPA, BLVRA, SLC40A1, HEPH, TF, TFRC, ALAS1, ALAS2, HMBS, PPOX, SUGT1, HSP90AA1, PYCARD, MEFV, HSP90AB1, NLRP3, TXNIP, PSTPIP1, TXN, NFKB1, NFKB2, RELA, CASP1, HMOX1, FLVCR2, BLVRB, ABCC1, MIR155, UROS, NCOA4, FECH, SLC11A2, GPX4, UROD, CPOX, CAND1, FLVCR1, ABCG2, MCOLN1, STEAP3, PRRT2, CTSG, IL1B, IL18

Small molecules and drugs: Bilirubin, Cu2+, Zn2+, FAD, dipyridamole, Fe3+, Heme, Panhematin, O2, NADPH, H2O, NADP+, Fe2+, CO, PRIN9, Pb2+, H+, SUCC-CoA, Gly, dALA, CoA-SH, PBG, HMBL, URO3, COPRO3, PPGEN9, Biliverdin, Dimethly fumarate, Poly-unsaturated fatty acid, Lipid Peroxide, Fe(3+)O(OH), Lipid alcohol, NH4+, Reactive Oxygen Species, ATP, ADP, Pi, e-, NLRP3 Elicitor Small Molecules

Outcomes and processes: Ferroptosis, DAMPs, PAMPs